Organism: Homo sapiens

Regulation collected from pathway and interaction resources:
- PRKACA (cAMP-dependent protein kinase catalytic subunit alpha) activates [this gene product] [PhosphoSite, SIGNOR; PMID 19889959]
- Signalling regulators without a cited paper, each activates [this gene product]: FOXA2 [Wang]
- Phosphorylation at Ser586 by PRKACA [PhosphoSite, SIGNOR; PMID 19889959]
- Binding partners, no direction known: [this gene product] [BioGRID, HPRD; PMID 18227065, 9599005]; CDH1 [Lit-BM-17, SPIKE; PMID 16212417, 17145710]

Intercellular roles and location: intracellular

Target: ACADVL
Identifier: P49748
Protein name: Very long-chain acyl-CoA dehydrogenase, mitochondrial